Left side:
- (9Z)-hexadecenoyl-CoA [palmitoleoyl-CoA(4−)]: CHEBI:61540; formula C37H60N7O17P3S, charge -4; SMILES CCCCCC/C=C\CCCCCCCC(=O)SCCNC(=O)CCNC(=O)[C@H](O)C(C)(C)COP(=O)([O-])OP(=O)([O-])OC[C@H]1O[C@@H](n2cnc3c(N)ncnc32)[C@H](O)[C@@H]1OP(=O)([O-])[O-]
- sn-glycerol 3-phosphate [sn-glycerol 3-phosphate(2−)]: CHEBI:57597; formula C3H7O6P, charge -2; SMILES O=P([O-])([O-])OC[C@H](O)CO
Right side:
- 1-(9Z-hexadecenoyl)-sn-glycero-3-phosphate [1-palmitoleoyl-sn-glycerol 3-phosphate(2−)]: CHEBI:74694; formula C19H35O7P, charge -2; SMILES CCCCCC/C=C\CCCCCCCC(=O)OC[C@@H](O)COP(=O)([O-])[O-]
- CoA [coenzyme A(4−)]: CHEBI:57287; formula C21H32N7O16P3S, charge -4; SMILES CC(C)(COP(=O)([O-])OP(=O)([O-])OC[C@H]1O[C@@H](n2cnc3c(N)ncnc32)[C@H](O)[C@@H]1OP(=O)([O-])[O-])[C@@H](O)C(=O)NCCC(=O)NCCS
Reaction SMILES (left to right): CCCCCC/C=C\CCCCCCCC(=O)SCCNC(=O)CCNC(=O)[C@H](O)C(C)(C)COP(=O)([O-])OP(=O)([O-])OC[C@H]1O[C@@H](N2C=NC3=C2N=CN=C3N)[C@H](O)[C@@H]1OP(=O)([O-])[O-].O=P([O-])([O-])OC[C@H](O)CO>>[H][C@@](O)(COC(=O)CCCCCCC/C=C\CCCCCC)COP(=O)([O-])[O-].CC(C)(COP(=O)([O-])OP(=O)([O-])OC[C@H]1O[C@@H](N2C=NC3=C2N=CN=C3N)[C@H](O)[C@@H]1OP(=O)([O-])[O-])[C@@H](O)C(=O)NCCC(=O)NCCS
Status: approved, chemically balanced.

Enzymes curated in Swiss-Prot (2 proteins, 1 organisms):
- Saccharomyces cerevisiae (strain ATCC 204508 / S288c) (Baker's yeast): SCT1, Glycerol-3-phosphate O-acyltransferase 1 (P32784; physiological direction left-to-right; experimental; PMID:11544256); GPT2, Glycerol-3-phosphate O-acyltransferase 2 (P36148; physiological direction left-to-right; experimental; PMID:11544256)

Literature: PMID:11544256

These participants make up RHEA:44188: (9Z)-hexadecenoyl-CoA + sn-glycerol 3-phosphate = 1-(9Z-hexadecenoyl)-sn-glycero-3-phosphate + CoA
